FOS (Fos proto-oncogene, AP-1 transcription factor subunit)
Homo sapiens, HTRIdb

Content: experimentally verified transcription factor binding to human genes, grouped by technique and paper

Chromatin Immunoprecipitation, PMID 12446585 (1):
PGR

Chromatin Immunoprecipitation, PMID 16818736 (1):
CXCL8

Chromatin Immunoprecipitation, PMID 18586005 (1):
LOXL4

Chromatin Immunoprecipitation, PMID 20359597 (1):
CHGB

Chromatin Immunoprecipitation, PMID 21163924 (1):
- MAF (MAF bZIP transcription factor)

Electrophoretic Mobility Shift Assay, PMID 10406964 (1):
- CLU (clusterin)

Electrophoretic Mobility Shift Assay, PMID 11160303 (1):
- CD40LG (CD40 ligand)

Electrophoretic Mobility Shift Assay, PMID 11672442 (1):
- CA9 (carbonic anhydrase 9)

Electrophoretic Mobility Shift Assay, PMID 12946272 (1):
- NAT1 (N-acetyltransferase 1)

Electrophoretic Mobility Shift Assay, PMID 15090544 (1):
- MMP1 (matrix metallopeptidase 1)

Electrophoretic Mobility Shift Assay, PMID 8688489 (1):
IL1A

Electrophoretic Mobility Shift Assay, PMID 9058597 (1):
- NQO1 (NAD(P)H quinone dehydrogenase 1)

Electrophoretic Mobility Shift Assay, PMID 9620167 (1):
- MT-CO2 (mitochondrially encoded cytochrome c oxidase II)

Electrophoretic Mobility Shift Assay, PMID 9651321 (1):
CSTA
